Organism: Enterococcus faecalis (strain ATCC 700802 / V583)

Member: Probable tRNA sulfurtransferase, gene thiI (EF_2934), UniProt Q82ZW3, EC 2.8.1.4
  [ThiI sulfur-carrier protein]-S-sulfanyl-L-cysteine + a uridine in tRNA + 2 reduced [2Fe-2S]-[ferredoxin] + ATP + H(+) = [ThiI sulfur-carrier protein]-L-cysteine + a 4-thiouridine in tRNA + 2 oxidized [2Fe-2S]-[ferredoxin] + AMP + diphosphate [RHEA:24176]
  [ThiS sulfur-carrier protein]-C-terminal Gly-Gly-AMP + S-sulfanyl-L-cysteinyl-[cysteine desulfurase] + AH2 = [ThiS sulfur-carrier protein]-C-terminal-Gly-aminoethanethioate + L-cysteinyl-[cysteine desulfurase] + A + AMP + 2 H(+) [RHEA:43340]
  Location: Cytoplasm
  Evidence for the pathway: by sequence model

Sub-pathway: 4-methyl-5-(2-phosphoethyl)-thiazole from 5-(2-hydroxyethyl)-4-methylthiazole
Step 1 of 1: Hydroxyethylthiazole kinase, gene thiM (EF_2777), UniProt Q830K4, EC 2.7.1.50
  5-(2-hydroxyethyl)-4-methylthiazole + ATP = 4-methyl-5-(2-phosphooxyethyl)-thiazole + ADP + H(+) [RHEA:24212]
  Cofactors: Mg(2+)
  Evidence for the pathway: by sequence model

Sub-pathway: thiamine phosphate from 4-amino-2-methyl-5-diphosphomethylpyrimidine and 4-methyl-5-(2-phosphoethyl)-thiazole
Step 1 of 1: Thiamine-phosphate synthase, gene thiE (EF_2776), UniProt Q830K5, EC 2.5.1.3
  2-[(2R,5Z)-2-carboxy-4-methylthiazol-5(2H)-ylidene]ethyl phosphate + 4-amino-2-methyl-5-(diphosphooxymethyl)pyrimidine + 2 H(+) = thiamine phosphate + CO2 + diphosphate [RHEA:47844]
  2-(2-carboxy-4-methylthiazol-5-yl)ethyl phosphate + 4-amino-2-methyl-5-(diphosphooxymethyl)pyrimidine + 2 H(+) = thiamine phosphate + CO2 + diphosphate [RHEA:47848]
  4-methyl-5-(2-phosphooxyethyl)-thiazole + 4-amino-2-methyl-5-(diphosphooxymethyl)pyrimidine + H(+) = thiamine phosphate + diphosphate [RHEA:22328]
  Cofactors: Mg(2+)
  Function: Condenses 4-methyl-5-(beta-hydroxyethyl)thiazole monophosphate (THZ-P) and 2-methyl-4-amino-5-hydroxymethyl pyrimidine pyrophosphate (HMP-PP) to form thiamine monophosphate (TMP).
  Evidence for the pathway: by sequence model

Pathway: thiamine diphosphate biosynthesis (cofactor biosynthesis) in Enterococcus faecalis (strain ATCC 700802 / V583).
